MNXR185018: alcohol dehydrogenase (azurin)

Reaction: Aldehydes + 2 Reduced-Azurins = Primary-Alcohols + 2 Oxidized-Azurins
Not balanced or not checked.
Compounds:
- Aldehydes (MNXM491164; seedM:cpd22319), CHO*, charge 0, SMILES [*]C([H])=O
- Reduced-Azurins (MNXM734755; seedM:cpd28065)
- Primary-Alcohols (MNXM680779; seedM:cpd27914), CH3O*, charge 0, SMILES [*]C([H])([H])O[H]
- Oxidized-Azurins (MNXM731171; seedM:cpd27741)
EC numbers: 1.1.9.1 (alcohol dehydrogenase (azurin))

The same reaction in each source database:
- ModelSEED rxn43205: 2 Oxidized-Azurins + Primary-Alcohols = 2 H+ + Aldehydes + 2 Reduced-Azurins
